Candidate Homo sapiens genes, from OCR of the figure and alias matching: CUL3, KEAP1, CAT, NQO1, GCLC, GCLM

Caption: Keap1-Nrf2/ARE signal transduction pathway. Created with PowerPoint
Paper: Lycium L. flavonoids: extraction, purification, signal transduction pathways, and interactions with intestinal microbiota. Tian Lan, et al. NPJ Sci Food. 2026;10(NA). PMC13076785, F4
Pathway figure: Keap1-Nrf2/ARE signal transduction pathway
